Pathway: pyruvate fermentation to lactate
Organism: Lactobacillus johnsonii (strain CNCM I-12250 / La1 / NCC 533)

Class: Fermentation

Sub-pathway: (S)-lactate from pyruvate
Step 1 of 1: L-lactate dehydrogenase 1, gene ldh1 (LJ_0274), UniProt P62052, EC 1.1.1.27
  (S)-lactate + NAD(+) = pyruvate + NADH + H(+) [RHEA:23444]
  Location: Cytoplasm
  Evidence for the pathway: by sequence model
Step 1 of 1: L-lactate dehydrogenase 2, gene ldh2 (LJ_1403), UniProt P62053, EC 1.1.1.27
  (S)-lactate + NAD(+) = pyruvate + NADH + H(+) [RHEA:23444]
  Location: Cytoplasm
  Evidence for the pathway: by sequence model
